Major prion protein (gene PRNP, UniProt P04156, HMDBP02352, locus 20p13); also called ASCR, CD230 antigen, PrP, PrP27-30, PrP33-35C

Organism: Homo sapiens
Type: enzyme
Location: Nucleus; Isoform 2:Cytoplasm
General function: Involved in protein homooligomerization
Specific function: The function of PrP is still under debate. May play a role in neuronal development and synaptic plasticity. May be required for neuronal myelin sheath maintenance. May play a role in iron uptake and iron homeostasis. Isoform 2 may act as a growth suppressor by arresting the cell cycle at the G0/G1 phase. Soluble oligomers are toxic to cultured neuroblastoma cells and induce apoptosis (in vitro)
Domains: Prion (PF00377)

Associated metabolites
Tetracycline (PMID 11752352, 18365024)

Gene Ontology
Component: cell part; membrane
Process: macromolecular complex assembly; cellular component organization or biogenesis; cellular component organization; cellular component assembly; protein oligomerization; protein homooligomerization; protein complex assembly

References
PMID 19349973, PMID 15489334, PMID 11780052, PMID 10631141, PMID 3755672, PMID 1678248, PMID 9799790, PMID 10581485, PMID 3014653, PMID 1363802, PMID 9384372, PMID 7485229, PMID 1672107, PMID 1683708, PMID 16144413, PMID 18034490, PMID 19059915, PMID 19381258, PMID 20375014, PMID 20564047, PMID 10954699, PMID 10618385, PMID 10900000, PMID 11524679, PMID 11900542, PMID 14623188, PMID 8364585, PMID 8105771, PMID 17468747, PMID 19204296, PMID 19927125, PMID 2564168, PMID 2783132, PMID 1347910, PMID 1671440, PMID 1975028, PMID 1363810, PMID 8461023, PMID 7902693, PMID 7902972, PMID 7699395, PMID 7906019, PMID 7913755, PMID 7783876, PMID 8797472, PMID 8909447, PMID 9266722, PMID 9786248, PMID 10987652, PMID 10790216, PMID 11709001